Organism: Oryctolagus cuniculus (Rabbit)

Sub-pathway: (S)-lactate from pyruvate
Step 1 of 1: L-lactate dehydrogenase A chain, gene LDHA, UniProt P13491, EC 1.1.1.27, 1.1.1.-
  (S)-lactate + NAD(+) <=> pyruvate + NADH + H(+) [RHEA:23444]
  2-oxoglutarate + NADH + H(+) => (S)-2-hydroxyglutarate + NAD(+) [RHEA:57172]
  Location: Cytoplasm
  Function: Interconverts simultaneously and stereospecifically pyruvate and lactate with concomitant interconversion of NADH and NAD(+). Can also use 2-oxoglutarate as substrate and catalyze the reduction of 2-oxoglutarate to L-2-hydroxyglutarate.
  Evidence for the pathway: by similarity
Step 1 of 1: L-lactate dehydrogenase B chain, gene LDHB, UniProt P13490, EC 1.1.1.27
  (S)-lactate + NAD(+) <=> pyruvate + NADH + H(+) [RHEA:23444]
  Location: Cytoplasm. Mitochondrion inner membrane; Peripheral membrane protein
  Function: Interconverts simultaneously and stereospecifically pyruvate and lactate with concomitant interconversion of NADH and NAD(+).
  Evidence for the pathway: by similarity

Pathway: pyruvate fermentation to lactate (fermentation) in Oryctolagus cuniculus (Rabbit).
